L-rhamnose metabolism in Escherichia coli O139:H28 (strain E24377A / ETEC)

Class: Carbohydrate metabolism

Member: L-rhamnose mutarotase, gene rhaM (EcE24377A_4432), UniProt A7ZUB2, EC 5.1.3.32
  alpha-L-rhamnose = beta-L-rhamnose [RHEA:25584]
  Location: Cytoplasm
  Evidence for the pathway: by sequence model
